Spag6l (MGI:MGI:1354388)
Organism: Mus musculus
Type: Gene Ontology causal activity model

Annotated activities:
- Spag6l has microtubule binding [PMID 12391165]
- Spag6l acts causally upstream of or within fibroblast migration (occurs in fibroblast) [PMID 26585507]
- Spag6l acts causally upstream of or within filopodium assembly (occurs in fibroblast) [PMID 26585507]
- Spag6l acts causally upstream of or within motile cilium assembly (occurs in trachea epithelium; occurs in tracheal epithelial cell) [PMID 25333478]
- Spag6l acts causally upstream of or within sperm axoneme assembly (occurs in sperm) [PMID 12391165]
- Spag6l acts causally upstream of or within stress fiber assembly (occurs in fibroblast) [PMID 26585507]
- Spag6l acts causally upstream of or within intracellular protein localization (input Spag16; ends in manchette) [PMID 31146259]
- Spag6l acts causally upstream of or within cerebrospinal fluid circulation (occurs in brain ventricle) [PMID 17323374]
- Spag6l acts causally upstream of or within spermatogenesis [PMID 31146259]
- Spag6l acts causally upstream of or within neuron projection extension (occurs in spiral ganglion neuron) [PMID 28819108]
- Spag6l acts causally upstream of or within establishment of epithelial cell apical/basal polarity (occurs in tracheal epithelial cell; occurs in trachea epithelium) [PMID 25333478]
- Spag6l acts causally upstream of or within motile cilium assembly (occurs in ependymal cell; occurs in brain ventricle) [PMID 25333478]
- Spag6l acts causally upstream of or within regulation of cilium beat frequency (occurs in tracheal epithelial cell; occurs in trachea epithelium) [PMID 25333478]
- Spag6l acts causally upstream of or within epithelial cilium movement involved in extracellular fluid movement [PMID 12167721]
- Spag6l acts causally upstream of or within mucociliary clearance (occurs in lung) [PMID 17323374]
- Spag6l acts causally upstream of or within ear development [PMID 25748314]
- Spag6l acts causally upstream of or within substrate-dependent cell migration, cell attachment to substrate (occurs in fibroblast) [PMID 26585507]
- Spag6l acts causally upstream of or within epithelial cilium movement involved in extracellular fluid movement (occurs in middle ear; occurs in ciliated epithelial cell) [PMID 25393619]
- Spag6l acts causally upstream of or within motile cilium assembly (occurs in ciliated epithelial cell; occurs in middle ear) [PMID 25393619]
- Spag6l acts causally upstream of or within non-motile cilium assembly (occurs in fibroblast) [PMID 26585507]
- Spag6l acts causally upstream of or within regulation of establishment of planar polarity (occurs in middle ear; occurs in ciliated epithelial cell) [PMID 25393619]
- Spag6l acts causally upstream of or within cell division (occurs in fibroblast) [PMID 26585507]
- Spag6l acts causally upstream of or within flagellated sperm motility [PMID 12167721]
- Spag6l acts causally upstream of or within intracellular protein localization (input lateral wall of outer hair cell; input Slc26a5) [PMID 25748314]
- Spag6l has protein binding; input Dynlt2 [PMID 31146259]
- Spag6l has protein binding; input Msn [PMID 31146259]
- Spag6l has protein binding; input Actr2 [PMID 31146259]
- Spag6l has protein binding; input Dazl [PMID 31146259]
- Spag6l has protein binding; input Spink2 [PMID 31146259]
- Spag6l has protein binding; input Slc26a5; occurs in cochlea [PMID 25748314]
- Spag6l has protein binding; input Spag16 [PMID 12391165]
- Spag6l has protein binding; input Cops5 [PMID 31146259]
- Spag6l has protein binding; input Arpc3 [PMID 31146259]
- Spag6l has protein binding; input Bbs4 [PMID 31146259]
- Spag6l has protein binding; input Tac1 [PMID 31146259]
- Spag6l has protein binding; input Snapin [PMID 31146259]
Other statements:
- Spag6l (located in acrosomal vesicle (part of spermatid)) [PMID 31146259]
- Spag6l (located in axonemal central apparatus (part of sperm)) [PMID 17699735]
- Spag6l (located in cytoplasmic vesicle (part of spermatocyte)) [PMID 31146259]
- Spag6l (located in cytosol (part of spiral ganglion neuron)) [PMID 28819108]
- Spag6l (located in lateral wall of outer hair cell (part of cochlea)) [PMID 25748314]
- Spag6l (located in manchette (part of spermatid)) [PMID 31146259]
- Spag6l (located in sperm principal piece (part of sperm)) [PMID 10684790]